monomethylarsonic acid (part 5 of 5)
Mus musculus, Comparative Toxicogenomics Database, MeSH C020300

- [sodium arsenate co-treated with sodium arsenite co-treated with monomethylarsonic acid co-treated with Cacodylic Acid] results in decreased expression of SLC15A5 mRNA (PMID 34876320)
- [sodium arsenate co-treated with sodium arsenite co-treated with monomethylarsonic acid co-treated with Cacodylic Acid] results in decreased expression of SLC16A8 mRNA (PMID 34876320)
- [sodium arsenate co-treated with sodium arsenite co-treated with monomethylarsonic acid co-treated with Cacodylic Acid] results in decreased expression of SLC26A2 mRNA (PMID 34876320)
- [sodium arsenate co-treated with sodium arsenite co-treated with monomethylarsonic acid co-treated with Cacodylic Acid] results in decreased expression of SLC27A3 mRNA (PMID 34876320)
- [sodium arsenate co-treated with sodium arsenite co-treated with monomethylarsonic acid co-treated with Cacodylic Acid] results in increased expression of SLC28A2 mRNA (PMID 34876320)
- [sodium arsenate co-treated with sodium arsenite co-treated with monomethylarsonic acid co-treated with Cacodylic Acid] results in increased expression of SLC28A3 mRNA (PMID 34876320)
- [sodium arsenate co-treated with sodium arsenite co-treated with monomethylarsonic acid co-treated with Cacodylic Acid] results in increased expression of SLC29A4 mRNA (PMID 34876320)
- [sodium arsenate co-treated with sodium arsenite co-treated with monomethylarsonic acid co-treated with Cacodylic Acid] results in decreased expression of SLC2A4RG-PS mRNA (PMID 34876320)
- [sodium arsenate co-treated with sodium arsenite co-treated with monomethylarsonic acid co-treated with Cacodylic Acid] results in increased expression of SLC2A5 mRNA (PMID 34876320)
- [sodium arsenate co-treated with sodium arsenite co-treated with monomethylarsonic acid co-treated with Cacodylic Acid] results in decreased expression of SLC34A2 mRNA (PMID 34876320)
- [sodium arsenate co-treated with sodium arsenite co-treated with monomethylarsonic acid co-treated with Cacodylic Acid] results in increased expression of SLC38A3 mRNA (PMID 34876320)
- [sodium arsenate co-treated with sodium arsenite co-treated with monomethylarsonic acid co-treated with Cacodylic Acid] results in decreased expression of SLC38A8 mRNA (PMID 34876320)
- [sodium arsenate co-treated with sodium arsenite co-treated with monomethylarsonic acid co-treated with Cacodylic Acid] results in decreased expression of SLC39A2 mRNA (PMID 34876320)
- [sodium arsenate co-treated with sodium arsenite co-treated with monomethylarsonic acid co-treated with Cacodylic Acid] results in increased expression of SLC41A3 mRNA (PMID 34876320)
- [sodium arsenate co-treated with sodium arsenite co-treated with monomethylarsonic acid co-treated with Cacodylic Acid] results in decreased expression of SLC5A3 mRNA (PMID 34876320)
- [sodium arsenate co-treated with sodium arsenite co-treated with monomethylarsonic acid co-treated with Cacodylic Acid] results in increased expression of SLC5A9 mRNA (PMID 34876320)
- [sodium arsenate co-treated with sodium arsenite co-treated with monomethylarsonic acid co-treated with Cacodylic Acid] results in decreased expression of SLC6A18 mRNA (PMID 34876320)
- [sodium arsenate co-treated with sodium arsenite co-treated with monomethylarsonic acid co-treated with Cacodylic Acid] results in increased expression of SLC6A20A mRNA (PMID 34876320)
- [sodium arsenate co-treated with sodium arsenite co-treated with monomethylarsonic acid co-treated with Cacodylic Acid] results in increased expression of SLC7A9 mRNA (PMID 34876320)
- [sodium arsenate co-treated with sodium arsenite co-treated with monomethylarsonic acid co-treated with Cacodylic Acid] results in increased expression of SLC8A3 mRNA (PMID 34876320)
- [sodium arsenate co-treated with sodium arsenite co-treated with monomethylarsonic acid co-treated with Cacodylic Acid] results in decreased expression of SLC9A3 mRNA (PMID 34876320)
- [sodium arsenate co-treated with sodium arsenite co-treated with monomethylarsonic acid co-treated with Cacodylic Acid] results in increased expression of SLCO5A1 mRNA (PMID 34876320)
- [sodium arsenate co-treated with sodium arsenite co-treated with monomethylarsonic acid co-treated with Cacodylic Acid] results in increased expression of SLFN8 mRNA (PMID 34876320)
- [sodium arsenate co-treated with sodium arsenite co-treated with monomethylarsonic acid co-treated with Cacodylic Acid] results in increased expression of SNN mRNA (PMID 34876320)
- [sodium arsenate co-treated with sodium arsenite co-treated with monomethylarsonic acid co-treated with Cacodylic Acid] results in increased expression of SOAT2 mRNA (PMID 34876320)
- [sodium arsenate co-treated with sodium arsenite co-treated with monomethylarsonic acid co-treated with Cacodylic Acid] results in increased expression of SOX1OT mRNA (PMID 34876320)
- [sodium arsenate co-treated with sodium arsenite co-treated with monomethylarsonic acid co-treated with Cacodylic Acid] results in increased expression of SP140 mRNA (PMID 34876320)
- [sodium arsenate co-treated with sodium arsenite co-treated with monomethylarsonic acid co-treated with Cacodylic Acid] results in decreased expression of SPAG1 mRNA (PMID 34876320)
- [sodium arsenate co-treated with sodium arsenite co-treated with monomethylarsonic acid co-treated with Cacodylic Acid] results in increased expression of SPATA6L mRNA (PMID 34876320)
- [sodium arsenate co-treated with sodium arsenite co-treated with monomethylarsonic acid co-treated with Cacodylic Acid] results in decreased expression of SPATS1 mRNA (PMID 34876320)
- [sodium arsenate co-treated with sodium arsenite co-treated with monomethylarsonic acid co-treated with Cacodylic Acid] results in decreased expression of SPRR1A mRNA (PMID 34876320)
- [sodium arsenate co-treated with sodium arsenite co-treated with monomethylarsonic acid co-treated with Cacodylic Acid] results in decreased expression of SPRR2A3 mRNA (PMID 34876320)
- [sodium arsenate co-treated with sodium arsenite co-treated with monomethylarsonic acid co-treated with Cacodylic Acid] results in decreased expression of SPRR2H mRNA (PMID 34876320)
- [sodium arsenate co-treated with sodium arsenite co-treated with monomethylarsonic acid co-treated with Cacodylic Acid] results in decreased expression of SPRY4 mRNA (PMID 34876320)
- [sodium arsenate co-treated with sodium arsenite co-treated with monomethylarsonic acid co-treated with Cacodylic Acid] results in decreased expression of SPTSSB mRNA (PMID 34876320)
- [sodium arsenate co-treated with sodium arsenite co-treated with monomethylarsonic acid co-treated with Cacodylic Acid] results in increased expression of SQLE mRNA (PMID 34876320)
- [sodium arsenate co-treated with sodium arsenite co-treated with monomethylarsonic acid co-treated with Cacodylic Acid] results in increased expression of SREBF2 mRNA (PMID 34876320)
- [sodium arsenate co-treated with sodium arsenite co-treated with monomethylarsonic acid co-treated with Cacodylic Acid] results in increased expression of SRPK3 mRNA (PMID 34876320)
- [sodium arsenate co-treated with sodium arsenite co-treated with monomethylarsonic acid co-treated with Cacodylic Acid] results in increased expression of ST3GAL4 mRNA (PMID 34876320)
- [sodium arsenate co-treated with sodium arsenite co-treated with monomethylarsonic acid co-treated with Cacodylic Acid] results in increased expression of ST6GALNAC3 mRNA (PMID 34876320)
- [sodium arsenate co-treated with sodium arsenite co-treated with monomethylarsonic acid co-treated with Cacodylic Acid] results in increased expression of ST8SIA4 mRNA (PMID 34876320)
- [sodium arsenate co-treated with sodium arsenite co-treated with monomethylarsonic acid co-treated with Cacodylic Acid] results in increased expression of ST8SIA6 mRNA (PMID 34876320)
- [sodium arsenate co-treated with sodium arsenite co-treated with monomethylarsonic acid co-treated with Cacodylic Acid] results in increased expression of STAP1 mRNA (PMID 34876320)
- [sodium arsenate co-treated with sodium arsenite co-treated with monomethylarsonic acid co-treated with Cacodylic Acid] results in increased expression of SUSD3 mRNA (PMID 34876320)
- [sodium arsenate co-treated with sodium arsenite co-treated with monomethylarsonic acid co-treated with Cacodylic Acid] results in increased expression of SYCP2 mRNA (PMID 34876320)
- [sodium arsenate co-treated with sodium arsenite co-treated with monomethylarsonic acid co-treated with Cacodylic Acid] results in increased expression of SYNA mRNA (PMID 34876320)
- [sodium arsenate co-treated with sodium arsenite co-treated with monomethylarsonic acid co-treated with Cacodylic Acid] results in decreased expression of SYT5 mRNA (PMID 34876320)
- [sodium arsenate co-treated with sodium arsenite co-treated with monomethylarsonic acid co-treated with Cacodylic Acid] results in increased expression of SYT8 mRNA (PMID 34876320)
- [sodium arsenate co-treated with sodium arsenite co-treated with monomethylarsonic acid co-treated with Cacodylic Acid] results in increased expression of TBC1D10C mRNA (PMID 34876320)
- [sodium arsenate co-treated with sodium arsenite co-treated with monomethylarsonic acid co-treated with Cacodylic Acid] results in increased expression of TBX3OS1 mRNA (PMID 34876320)
- [sodium arsenate co-treated with sodium arsenite co-treated with monomethylarsonic acid co-treated with Cacodylic Acid] results in increased expression of TCF23 mRNA (PMID 34876320)
- [sodium arsenate co-treated with sodium arsenite co-treated with monomethylarsonic acid co-treated with Cacodylic Acid] results in decreased expression of TCF24 mRNA (PMID 34876320)
- [sodium arsenate co-treated with sodium arsenite co-treated with monomethylarsonic acid co-treated with Cacodylic Acid] results in decreased expression of TCP10A mRNA (PMID 34876320)
- [sodium arsenate co-treated with sodium arsenite co-treated with monomethylarsonic acid co-treated with Cacodylic Acid] results in decreased expression of TENT5B mRNA (PMID 34876320)
- [sodium arsenate co-treated with sodium arsenite co-treated with monomethylarsonic acid co-treated with Cacodylic Acid] results in increased expression of TESPA1 mRNA (PMID 34876320)
- [sodium arsenate co-treated with sodium arsenite co-treated with monomethylarsonic acid co-treated with Cacodylic Acid] results in decreased expression of TEX19.1 mRNA (PMID 34876320)
- [sodium arsenate co-treated with sodium arsenite co-treated with monomethylarsonic acid co-treated with Cacodylic Acid] results in decreased expression of TGM7 mRNA (PMID 34876320)
- [sodium arsenate co-treated with sodium arsenite co-treated with monomethylarsonic acid co-treated with Cacodylic Acid] results in increased expression of THEMIS mRNA (PMID 34876320)
- [sodium arsenate co-treated with sodium arsenite co-treated with monomethylarsonic acid co-treated with Cacodylic Acid] results in decreased expression of TIFA mRNA (PMID 34876320)
- [sodium arsenate co-treated with sodium arsenite co-treated with monomethylarsonic acid co-treated with Cacodylic Acid] results in decreased expression of TLR8 mRNA (PMID 34876320)
- [sodium arsenate co-treated with sodium arsenite co-treated with monomethylarsonic acid co-treated with Cacodylic Acid] results in increased expression of TLR9 mRNA (PMID 34876320)
- [sodium arsenate co-treated with sodium arsenite co-treated with monomethylarsonic acid co-treated with Cacodylic Acid] results in decreased expression of TM4SF20 mRNA (PMID 34876320)
- [sodium arsenate co-treated with sodium arsenite co-treated with monomethylarsonic acid co-treated with Cacodylic Acid] results in decreased expression of TMED6 mRNA (PMID 34876320)
- [sodium arsenate co-treated with sodium arsenite co-treated with monomethylarsonic acid co-treated with Cacodylic Acid] results in decreased expression of TMEM140 mRNA (PMID 34876320)
- [sodium arsenate co-treated with sodium arsenite co-treated with monomethylarsonic acid co-treated with Cacodylic Acid] results in increased expression of TMEM156 mRNA (PMID 34876320)
- [sodium arsenate co-treated with sodium arsenite co-treated with monomethylarsonic acid co-treated with Cacodylic Acid] results in increased expression of TMEM17 mRNA (PMID 34876320)
- [sodium arsenate co-treated with sodium arsenite co-treated with monomethylarsonic acid co-treated with Cacodylic Acid] results in increased expression of TMEM266 mRNA (PMID 34876320)
- [sodium arsenate co-treated with sodium arsenite co-treated with monomethylarsonic acid co-treated with Cacodylic Acid] results in increased expression of TMEM71 mRNA (PMID 34876320)
- [sodium arsenate co-treated with sodium arsenite co-treated with monomethylarsonic acid co-treated with Cacodylic Acid] results in increased expression of TNFRSF13B mRNA (PMID 34876320)
- [sodium arsenate co-treated with sodium arsenite co-treated with monomethylarsonic acid co-treated with Cacodylic Acid] results in increased expression of TNFRSF13C mRNA (PMID 34876320)
- [sodium arsenate co-treated with sodium arsenite co-treated with monomethylarsonic acid co-treated with Cacodylic Acid] results in decreased expression of TNFRSF25 mRNA (PMID 34876320)
- [sodium arsenate co-treated with sodium arsenite co-treated with monomethylarsonic acid co-treated with Cacodylic Acid] results in increased expression of TNFSF11 mRNA (PMID 34876320)
- [sodium arsenate co-treated with sodium arsenite co-treated with monomethylarsonic acid co-treated with Cacodylic Acid] results in increased expression of TNFSF8 mRNA (PMID 34876320)
- [sodium arsenate co-treated with sodium arsenite co-treated with monomethylarsonic acid co-treated with Cacodylic Acid] results in increased expression of TNNI2 mRNA (PMID 34876320)
- [sodium arsenate co-treated with sodium arsenite co-treated with monomethylarsonic acid co-treated with Cacodylic Acid] results in increased expression of TNNT3 mRNA (PMID 34876320)
- [sodium arsenate co-treated with sodium arsenite co-treated with monomethylarsonic acid co-treated with Cacodylic Acid] results in decreased expression of TPPP mRNA (PMID 34876320)
- [sodium arsenate co-treated with sodium arsenite co-treated with monomethylarsonic acid co-treated with Cacodylic Acid] results in decreased expression of TRA2A mRNA (PMID 34876320)
- [sodium arsenate co-treated with sodium arsenite co-treated with monomethylarsonic acid co-treated with Cacodylic Acid] results in increased expression of TRAF1 mRNA (PMID 34876320)
- [sodium arsenate co-treated with sodium arsenite co-treated with monomethylarsonic acid co-treated with Cacodylic Acid] results in increased expression of TRAF3IP3 mRNA (PMID 34876320)
- [sodium arsenate co-treated with sodium arsenite co-treated with monomethylarsonic acid co-treated with Cacodylic Acid] results in increased expression of TRANK1 mRNA (PMID 34876320)
- [sodium arsenate co-treated with sodium arsenite co-treated with monomethylarsonic acid co-treated with Cacodylic Acid] results in decreased expression of TRAT1 mRNA (PMID 34876320)
- [sodium arsenate co-treated with sodium arsenite co-treated with monomethylarsonic acid co-treated with Cacodylic Acid] results in increased expression of TRBC1 mRNA (PMID 34876320)
- [sodium arsenate co-treated with sodium arsenite co-treated with monomethylarsonic acid co-treated with Cacodylic Acid] results in increased expression of TRIM30B mRNA (PMID 34876320)
- [sodium arsenate co-treated with sodium arsenite co-treated with monomethylarsonic acid co-treated with Cacodylic Acid] results in decreased expression of TRIM6 mRNA (PMID 34876320)
- [sodium arsenate co-treated with sodium arsenite co-treated with monomethylarsonic acid co-treated with Cacodylic Acid] results in decreased expression of TRMT112-PS1 mRNA (PMID 34876320)
- [sodium arsenate co-treated with sodium arsenite co-treated with monomethylarsonic acid co-treated with Cacodylic Acid] results in increased expression of TRPC3 mRNA (PMID 34876320)
- [sodium arsenate co-treated with sodium arsenite co-treated with monomethylarsonic acid co-treated with Cacodylic Acid] results in increased expression of TRPV3 mRNA (PMID 34876320)
- [sodium arsenate co-treated with sodium arsenite co-treated with monomethylarsonic acid co-treated with Cacodylic Acid] results in increased expression of TRPV6 mRNA (PMID 34876320)
- [sodium arsenate co-treated with sodium arsenite co-treated with monomethylarsonic acid co-treated with Cacodylic Acid] results in increased expression of TSPAN32 mRNA (PMID 34876320)
- [sodium arsenate co-treated with sodium arsenite co-treated with monomethylarsonic acid co-treated with Cacodylic Acid] results in decreased expression of TTC41 mRNA (PMID 34876320)
- [sodium arsenate co-treated with sodium arsenite co-treated with monomethylarsonic acid co-treated with Cacodylic Acid] results in decreased expression of TTLL2 mRNA (PMID 34876320)
- [sodium arsenate co-treated with sodium arsenite co-treated with monomethylarsonic acid co-treated with Cacodylic Acid] results in decreased expression of TTLL3 mRNA (PMID 34876320)
- [sodium arsenate co-treated with sodium arsenite co-treated with monomethylarsonic acid co-treated with Cacodylic Acid] results in increased expression of TTLL9 mRNA (PMID 34876320)
- [sodium arsenate co-treated with sodium arsenite co-treated with monomethylarsonic acid co-treated with Cacodylic Acid] results in increased expression of TTYH3 mRNA (PMID 34876320)
- [sodium arsenate co-treated with sodium arsenite co-treated with monomethylarsonic acid co-treated with Cacodylic Acid] results in increased expression of TXK mRNA (PMID 34876320)
- [sodium arsenate co-treated with sodium arsenite co-treated with monomethylarsonic acid co-treated with Cacodylic Acid] results in increased expression of UCP2 mRNA (PMID 34876320)
- [sodium arsenate co-treated with sodium arsenite co-treated with monomethylarsonic acid co-treated with Cacodylic Acid] results in increased expression of UGT1A2 mRNA (PMID 34876320)
- [sodium arsenate co-treated with sodium arsenite co-treated with monomethylarsonic acid co-treated with Cacodylic Acid] results in increased expression of UGT1A5 mRNA (PMID 34876320)
- [sodium arsenate co-treated with sodium arsenite co-treated with monomethylarsonic acid co-treated with Cacodylic Acid] results in increased expression of ULBP1 mRNA (PMID 34876320)
- [sodium arsenate co-treated with sodium arsenite co-treated with monomethylarsonic acid co-treated with Cacodylic Acid] results in increased expression of VCAM1 mRNA (PMID 34876320)
- [sodium arsenate co-treated with sodium arsenite co-treated with monomethylarsonic acid co-treated with Cacodylic Acid] results in decreased expression of VEGFA mRNA (PMID 34876320)
- [sodium arsenate co-treated with sodium arsenite co-treated with monomethylarsonic acid co-treated with Cacodylic Acid] results in decreased expression of VMN1R91 mRNA (PMID 34876320)
- [sodium arsenate co-treated with sodium arsenite co-treated with monomethylarsonic acid co-treated with Cacodylic Acid] results in decreased expression of VNN1 mRNA (PMID 34876320)
- [sodium arsenate co-treated with sodium arsenite co-treated with monomethylarsonic acid co-treated with Cacodylic Acid] results in increased expression of VPREB3 mRNA (PMID 34876320)
- [sodium arsenate co-treated with sodium arsenite co-treated with monomethylarsonic acid co-treated with Cacodylic Acid] results in decreased expression of VPS25 mRNA (PMID 34876320)
- [sodium arsenate co-treated with sodium arsenite co-treated with monomethylarsonic acid co-treated with Cacodylic Acid] results in increased expression of WAS mRNA (PMID 34876320)
- [sodium arsenate co-treated with sodium arsenite co-treated with monomethylarsonic acid co-treated with Cacodylic Acid] results in increased expression of WDFY4 mRNA (PMID 34876320)
- [sodium arsenate co-treated with sodium arsenite co-treated with monomethylarsonic acid co-treated with Cacodylic Acid] results in increased expression of WDR31 mRNA (PMID 34876320)
- [sodium arsenate co-treated with sodium arsenite co-treated with monomethylarsonic acid co-treated with Cacodylic Acid] results in decreased expression of WDR54 mRNA (PMID 34876320)
- [sodium arsenate co-treated with sodium arsenite co-treated with monomethylarsonic acid co-treated with Cacodylic Acid] results in decreased expression of XKR8 mRNA (PMID 34876320)
- [sodium arsenate co-treated with sodium arsenite co-treated with monomethylarsonic acid co-treated with Cacodylic Acid] results in increased expression of XLR4C mRNA (PMID 34876320)
- [sodium arsenate co-treated with sodium arsenite co-treated with monomethylarsonic acid co-treated with Cacodylic Acid] results in increased expression of XPNPEP2 mRNA (PMID 34876320)
- [sodium arsenate co-treated with sodium arsenite co-treated with monomethylarsonic acid co-treated with Cacodylic Acid] results in increased expression of ZAP70 mRNA (PMID 34876320)
- [sodium arsenate co-treated with sodium arsenite co-treated with monomethylarsonic acid co-treated with Cacodylic Acid] results in decreased expression of ZBTB16 mRNA (PMID 34876320)
- [sodium arsenate co-treated with sodium arsenite co-treated with monomethylarsonic acid co-treated with Cacodylic Acid] results in decreased expression of ZBTB40 mRNA (PMID 34876320)
- [sodium arsenate co-treated with sodium arsenite co-treated with monomethylarsonic acid co-treated with Cacodylic Acid] results in increased expression of ZC3H6 mRNA (PMID 34876320)
- [sodium arsenate co-treated with sodium arsenite co-treated with monomethylarsonic acid co-treated with Cacodylic Acid] results in increased expression of ZDHHC19 mRNA (PMID 34876320)
- [sodium arsenate co-treated with sodium arsenite co-treated with monomethylarsonic acid co-treated with Cacodylic Acid] results in decreased expression of ZFHX2 mRNA (PMID 34876320)
- [sodium arsenate co-treated with sodium arsenite co-treated with monomethylarsonic acid co-treated with Cacodylic Acid] results in increased expression of ZFP433 mRNA (PMID 34876320)
- [sodium arsenate co-treated with sodium arsenite co-treated with monomethylarsonic acid co-treated with Cacodylic Acid] results in increased expression of ZFP503 mRNA (PMID 34876320)
- [sodium arsenate co-treated with sodium arsenite co-treated with monomethylarsonic acid co-treated with Cacodylic Acid] results in decreased expression of ZFP607B mRNA (PMID 34876320)
- [sodium arsenate co-treated with sodium arsenite co-treated with monomethylarsonic acid co-treated with Cacodylic Acid] results in decreased expression of ZFP773 mRNA (PMID 34876320)
- [sodium arsenate co-treated with sodium arsenite co-treated with monomethylarsonic acid co-treated with Cacodylic Acid] results in increased expression of ZFP831 mRNA (PMID 34876320)
- [sodium arsenate co-treated with sodium arsenite co-treated with monomethylarsonic acid co-treated with Cacodylic Acid] results in increased expression of ZFP92 mRNA (PMID 34876320)
- [sodium arsenate co-treated with sodium arsenite co-treated with monomethylarsonic acid co-treated with Cacodylic Acid] results in decreased expression of ZFP950 mRNA (PMID 34876320)
- [sodium arsenate co-treated with sodium arsenite co-treated with monomethylarsonic acid co-treated with Cacodylic Acid] results in increased expression of ZFP993 mRNA (PMID 34876320)
- [sodium arsenate co-treated with sodium arsenite co-treated with monomethylarsonic acid co-treated with Cacodylic Acid] results in increased expression of ZMAT4 mRNA (PMID 34876320)

Effects on cell and tissue processes:
- [[sodium arsenate results in increased abundance of Arsenic] which affects cellular response to arsenic-containing substance] which affects the abundance of monomethylarsonic acid, in Serum (PMID 37759824)
- [[Methionine results in increased cellular response to arsenite(3-)] which results in increased methylation of Arsenites] which results in decreased abundance of monomethylarsonic acid, in Blood (PMID 21560223)
- [[sodium arsenite results in increased abundance of Arsenic] which results in increased response to arsenic-containing substance] which results in increased abundance of monomethylarsonic acid, in Urine (PMID 30889423)
